Drug Groups (part 8 of 10)
KEGG BRITE hierarchy br08330

Metabolizing enzyme substrate:
  D10512 Brinzolamide and timolol maleate
DG02919 CYP2B6 substrate
  DG03104 Vonoprazan
    D11784 Vonoprazan
    D10466 Vonoprazan fumarate
  D10775 Vonoprazan, amoxicillin and clarithromycin
  D10774 Vonoprazan, amoxicillin and metronidazole
  DG00103 Fenfluramine
    D07945 Fenfluramine
    D04148 Fenfluramine hydrochloride
  DG00155 Clopidogrel
    D07729 Clopidogrel
    D00769 Clopidogrel bisulfate
    D10823 Clopidogrel hydrochloride
    D10824 Clopidogrel besilate
  D10513 Clopidogrel sulfate and aspirin
  D11330 Voxelotor
  DG02839 Osilodrostat
    D11061 Osilodrostat
    D11062 Osilodrostat phosphate
  D00435 Nevirapine
  D00896 Efavirenz
  D10827 Sofosbuvir and velpatasvir
  D11521 Lamivudine, nevirapine and zidovudine
  DG00675 Cyclophosphamide
    D07760 Cyclophosphamide
    D00287 Cyclophosphamide
  DG03113 Vorasidenib
    D11834 Vorasidenib
    D11835 Vorasidenib citrate
  D11817 Deucravacitinib
  DG01829 Esketamine
    D07283 Esketamine
    D10627 Esketamine hydrochloride
  D03844 Phenytoin, phenobarbital and caffeine and sodium benzoate
  D11150 Cenobamate
  D04300 Ganaxolone
  DG00864 Selegiline
    D03731 Selegiline
    D00785 Selegiline hydrochloride
  DG00945 Sertraline
    D02360 Sertraline
    D00825 Sertraline hydrochloride
  DG00965 Vortioxetine
    D10184 Vortioxetine
    D10185 Vortioxetine hydrobromide
    D12544 Vortioxetine hemihydrobromide
  DG00999 Methadone
    D08195 Methadone
    D02102 Methadone hydrochloride
  DG01075 Hydrocodone
    D08045 Hydrocodone
    D03725 Hydrocodone bitartrate
    D04461 Hydrocodone polistirex
    D08046 Hydrocodone hydrochloride
  D10512 Brinzolamide and timolol maleate
  DG01333 Sarpogrelate
    D08508 Sarpogrelate
    D01624 Sarpogrelate hydrochloride
  DG03280 Dordaviprone
    D12733 Dordaviprone
    D12734 Dordaviprone hydrochloride
  D12756 Vonoprazan and amoxicillin
DG02918 CYP2C8 substrate
  DG00092 Loperamide
    D08144 Loperamide
    D00729 Loperamide hydrochloride
    D07113 Loperamide oxide
  D09848 Pioglitazone hydrochloride and glimepiride tablets
  DG00117 Pioglitazone
    D08378 Pioglitazone
    D00945 Pioglitazone hydrochloride
  D00594 Repaglinide
  DG00123 Retinol (vit A)
    D06543 Vitamin A
    D00164 Retinol palmitate
    D01621 Retinol acetate
    D08477 Retinol propionate
  DG00161 Treprostinil
    D06213 Treprostinil
    D08628 Treprostinil monosodium salt
    D10430 Treprostinil diolamine
    D12005 Treprostinil palmitil
    D12629 Treprostinil phosphate
  D09994 Selexipag
  D10593 Roxadustat
  D12396 Sebetralstat
  D09572 Riociguat
  D12963 Macitentan and tadalafil
  DG00273 Torasemide
    D00382 Torsemide
    D08619 Torasemide sodium
  D10633 Finerenone
  DG00356 Cerivastatin
    D07661 Cerivastatin
    D00889 Cerivastatin sodium
  D10711 Pemafibrate
  DG00375 Terbinafine
    D02375 Terbinafine
    D02219 Terbinafine hydrochloride
  D12137 Elagolix, estradiol and norethisterone
  D11000 Vamorolone
  D10582 Dasabuvir, ombitasvir, paritaprevir and ritonavir
  D10827 Sofosbuvir and velpatasvir
  DG00675 Cyclophosphamide
    D07760 Cyclophosphamide
    D00287 Cyclophosphamide
  DG00716 Nilotinib
    D08953 Nilotinib
    D06413 Nilotinib hydrochloride hydrate
    D12444 Nilotinib hydrochloride dihydrate
    D12854 Nilotinib laurylsulfate
    D13008 Nilotinib D-tartrate
    D13308 Nilotinib butanedisulfonate
  DG00721 Dabrafenib
    D10064 Dabrafenib
    D10104 Dabrafenib mesylate
  DG00715 Lapatinib
    D08108 Lapatinib
    D04024 Lapatinib ditosylate
  DG03240 Tucatinib
    D11141 Tucatinib
    D12442 Tucatinib ethanolate
  DG01366 Momelotinib
    D10315 Momelotinib
    D10358 Momelotinib dihydrochloride
    D10889 Momelotinib hydrochloride hydrate
  D11977 Fruquintinib
  DG03087 Tepotinib
    D11717 Tepotinib
    D11073 Tepotinib hydrochloride
  DG03113 Vorasidenib
    D11834 Vorasidenib
    D11835 Vorasidenib citrate
  D10218 Enzalutamide
  D11040 Apalutamide
  DG02444 Etrasimod
    D10930 Etrasimod
    D10931 Etrasimod arginine
  DG03207 Iptacopan
    D12251 Iptacopan
    D12252 Iptacopan hydrochloride
  D09365 Palovarotene
  D01372 Zopiclone
  DG00965 Vortioxetine
    D10184 Vortioxetine
    D10185 Vortioxetine hydrobromide
    D12544 Vortioxetine hemihydrobromide
  D10964 Omaveloxolone
  DG00999 Methadone
    D08195 Methadone
    D02102 Methadone hydrochloride
  DG01015 Hydroxychloroquine
    D08050 Hydroxychloroquine
    D02114 Hydroxychloroquine sulfate
  DG01017 Amodiaquine
    D02922 Amodiaquine
    D02466 Amodiaquine hydrochloride
  DG01058 Olodaterol
    D10145 Olodaterol
    D10020 Olodaterol hydrochloride
  DG01066 Montelukast
    D08229 Montelukast
    D00529 Montelukast sodium
  D10512 Brinzolamide and timolol maleate
  DG01430 Paclitaxel
    D00491 Paclitaxel
    D05333 Paclitaxel poliglumex
  DG03226 Taletrectinib
    D12363 Taletrectinib
    D12364 Taletrectinib adipate
  DG03280 Dordaviprone
    D12733 Dordaviprone
    D12734 Dordaviprone hydrochloride
  DG03287 Brensocatib
    D12120 Brensocatib
    D12746 Brensocatib hydrate
  D00069 Vitamin A oil
  D01855 Mozavaptane hydrochloride
DG01642 CYP2C9 substrate
  DG00046 Alosetron
    D07129 Alosetron
    D02829 Alosetron hydrochloride
  D10572 Fosnetupitant and palonosetron hydrochloride
  DG00103 Fenfluramine
    D07945 Fenfluramine
    D04148 Fenfluramine hydrochloride
  D00336 Glyburide
  D00593 Glimepiride
  D09848 Pioglitazone hydrochloride and glimepiride tablets
  D01111 Nateglinide
  DG00149 Warfarin
    D08682 Warfarin
    D00564 Warfarin sodium
    D01280 Warfarin potassium
  DG01976 Avatrombopag
    D10306 Avatrombopag
    D10307 Avatrombopag maleate
  D11330 Voxelotor
  DG00245 Ibuprofen
    D00126 Ibuprofen
    D01122 Ibuprofen piconol
    D04490 Ibuprofen aluminum
    D06606 Ibuprofen lysine
    D08058 Ibuprofen arginine salt
    D08059 Ibuprofen sodium
    D09760 Ibuprofen sodium
    D12597 Ibuprofen trelamine
    D12598 Ibuprofen trelamine hydrochloride
  D12265 Mavacamten
  DG00266 Bosentan
    D07538 Bosentan
    D01227 Bosentan
  D12963 Macitentan and tadalafil
  DG00273 Torasemide
    D00382 Torsemide
    D08619 Torasemide sodium
  DG00321 Carvedilol
    D00255 Carvedilol
    D03415 Carvedilol phosphate
  DG00333 Bepridil
    D07520 Bepridil
    D00631 Bepridil hydrochloride
  DG00348 Losartan
    D08146 Losartan
    D00357 Losartan potassium
  D00400 Valsartan
  D00523 Irbesartan
  DG00350 Candesartan
    D00522 Candesartan
    D00626 Candesartan cilexetil
  D07895 Losartan potassium and hydrochlorothiazide
  D10480 Irbesartan and trichlormethiazide
  DG00354 Fluvastatin
    D07983 Fluvastatin
    D00892 Fluvastatin sodium
  DG01838 Pitavastatin
    D01862 Pitavastatin calcium
    D10568 Pitavastatin calcium hydrate
    D11092 Pitavastatin magnesium
  D10711 Pemafibrate
  DG00375 Terbinafine
    D02375 Terbinafine
    D02219 Terbinafine hydrochloride
  DG00937 Doxepin
    D07875 Doxepin
    D00814 Doxepin hydrochloride
  D11400 Abrocitinib
  DG00719 Ruxolitinib
    D09959 Ruxolitinib
    D09960 Ruxolitinib phosphate
  DG00441 Diclofenac
    D07816 Diclofenac
    D00903 Diclofenac potassium
    D00904 Diclofenac sodium
    D07817 Diclofenac diethylamine
    D07818 Diclofenac epolamine
    D07819 Diclofenac calcium
  D11976 Fezolinetant
  D04463 Norgestrel and ethinylestradiol tablets
  D04484 Desogestrel and ethinylestradiol
  DG00484 Sildenafil
    D08514 Sildenafil
    D02229 Sildenafil citrate
  D04112 Etravirine
  DG00675 Cyclophosphamide
    D07760 Cyclophosphamide
    D00287 Cyclophosphamide
  D01223 Capecitabine
  DG01414 Selumetinib
    D09666 Selumetinib
    D10024 Selumetinib sulfate
  DG01366 Momelotinib
    D10315 Momelotinib
    D10358 Momelotinib dihydrochloride
    D10889 Momelotinib hydrochloride hydrate
  D11977 Fruquintinib
  D10927 Erdafitinib
  D08870 Belinostat
  DG03113 Vorasidenib
    D11834 Vorasidenib
    D11835 Vorasidenib citrate
  D00567 Celecoxib
  DG03016 Nirogacestat
    D10960 Nirogacestat
    D11453 Nirogacestat hydrobromide
  DG03078 Elacestrant
    D11671 Elacestrant
    D11672 Elacestrant hydrochloride
  DG03018 Siponimod
    D11460 Siponimod
    D11072 Siponimod fumarate
  DG02444 Etrasimod
    D10930 Etrasimod
    D10931 Etrasimod arginine
  DG03114 Deuruxolitinib
    D11866 Deuruxolitinib
    D11867 Deuruxolitinib phosphate
  D01583 Pirfenidone
  DG00752 Piroxicam
    D00127 Piroxicam
    D05511 Piroxicam betadex
    D05512 Piroxicam cinnamate
    D05513 Piroxicam olamine
  D01767 Tenoxicam
  D01866 Lornoxicam
  D00969 Meloxicam
  D00452 Suprofen
  DG00755 Flurbiprofen
    D00330 Flurbiprofen
    D01475 Flurbiprofen axetil
    D02290 Flurbiprofen sodium
    D10254 Esflurbiprofen
  D11576 Naproxen and esomeprazole magnesium
  D00151 Mefenamic acid
  D01056 Benzbromarone
  DG01388 Lesinurad
    D09921 Lesinurad
    D09922 Lesinurad sodium
  DG01829 Esketamine
    D07283 Esketamine
    D10627 Esketamine hydrochloride
  DG00837 Naratriptan
    D08255 Naratriptan
    D00674 Naratriptan hydrochloride
  DG01845 Rimegepant
    D10662 Rimegepant
    D10663 Rimegepant sulfate
  DG00846 Phenytoin
    D00512 Phenytoin
    D02103 Phenytoin sodium
  DG00847 Fosphenytoin
    D07993 Fosphenytoin
    D02096 Fosphenytoin sodium
    D07595 Fosphenytoin sodium hydrate
  D03844 Phenytoin, phenobarbital and caffeine and sodium benzoate
  D07583 Phenytoin and phenobarbital
  D07299 Lacosamide
  D01514 Etizolam
  D00457 Quazepam
  DG00922 Zolpidem
    D08690 Zolpidem
    D00706 Zolpidem tartrate
  DG00942 Fluoxetine
    D00326 Fluoxetine
    D00823 Fluoxetine hydrochloride
  DG00945 Sertraline
    D02360 Sertraline
    D00825 Sertraline hydrochloride
  DG00965 Vortioxetine
    D10184 Vortioxetine
    D10185 Vortioxetine hydrobromide
    D12544 Vortioxetine hemihydrobromide
  DG00999 Methadone
    D08195 Methadone
    D02102 Methadone hydrochloride
  DG01058 Olodaterol
    D10145 Olodaterol
    D10020 Olodaterol hydrochloride
  DG01066 Montelukast
    D08229 Montelukast
    D00529 Montelukast sodium
  DG01135 Dorzolamide
    D07871 Dorzolamide
    D00653 Dorzolamide hydrochloride
  D10512 Brinzolamide and timolol maleate
  D08493 Dorzolamide hydrochloride and timolol maleate
  DG01333 Sarpogrelate
    D08508 Sarpogrelate
    D01624 Sarpogrelate hydrochloride
  DG03226 Taletrectinib
    D12363 Taletrectinib
    D12364 Taletrectinib adipate
  DG03280 Dordaviprone
    D12733 Dordaviprone
    D12734 Dordaviprone hydrochloride
  D02027 Tranilast
  D10746 Esflurbiprofen and mentha oil
  D12756 Vonoprazan and amoxicillin
  D13120 Avutometinib and defactinib
  D01397 Ampiroxicam
  D01718 Mofezolac
  D08864 Azilsartan
  D12253 Aficamten
DG02977 CYP2C18 substrate
  D09978 Tofogliflozin
DG01639 CYP2C19 substrate
  DG00020 Omeprazole
    D00455 Omeprazole
    D01207 Omeprazole sodium
    D05261 Omeprazole sodium injection
    D05259 Omeprazole magnesium
  DG00021 Pantoprazole
    D05353 Pantoprazole
    D02593 Pantoprazole sodium
  D00355 Lansoprazole
  DG00022 Rabeprazole
    D08463 Rabeprazole
    D00724 Rabeprazole sodium
  DG00023 Esomeprazole
    D07917 Esomeprazole
    D01984 Esomeprazole magnesium
    D04056 Esomeprazole sodium
    D09339 Esomeprazole potassium
    D10120 Esomeprazole strontium
    D11114 Esomeprazole magnesium dihydrate
  DG03298 Dexlansoprazole
    D08903 Dexlansoprazole
    D12816 Dexlansoprazole sesquihydrate
  DG03104 Vonoprazan
    D11784 Vonoprazan
    D10466 Vonoprazan fumarate
  D09742 Lansoprazole, amoxicillin hydrate and metronidazole
  D10246 Omeprazole, clarithromycin and amoxicillin
  D08774 Amoxicillin hydrate, clarithromycin and lansoprazole
  D10519 Rabeprazole, amoxicillin and clarithromycin
  D10520 Rabeprazole, amoxicillin and metronidazole
  D10775 Vonoprazan, amoxicillin and clarithromycin
  D10774 Vonoprazan, amoxicillin and metronidazole
  D11858 Omeprazole magnesium, amoxicillin and rifabutin
  DG00103 Fenfluramine
    D07945 Fenfluramine
    D04148 Fenfluramine hydrochloride
  DG00155 Clopidogrel
    D07729 Clopidogrel
    D00769 Clopidogrel bisulfate
    D10823 Clopidogrel hydrochloride
    D10824 Clopidogrel besilate
  D01896 Cilostazol
  D10513 Clopidogrel sulfate and aspirin
  D10527 Acetylsalicylic acid and lansoprazole
  D11330 Voxelotor
  D12265 Mavacamten
  D12963 Macitentan and tadalafil
  DG00305 Propranolol
    D08443 Propranolol
    D00483 Propranolol hydrochloride
  D01173 Cilnidipine
  DG00375 Terbinafine
    D02375 Terbinafine
    D02219 Terbinafine hydrochloride
  DG00937 Doxepin
    D07875 Doxepin
    D00814 Doxepin hydrochloride
  D11400 Abrocitinib
  D02577 Flibanserin
  D11976 Fezolinetant
  D04463 Norgestrel and ethinylestradiol tablets
  D04484 Desogestrel and ethinylestradiol
  D00066 Progesterone
  DG00655 Nelfinavir
    D08259 Nelfinavir
    D00899 Nelfinavir mesylate
  D04112 Etravirine
  DG01414 Selumetinib
    D09666 Selumetinib
    D10024 Selumetinib sulfate
  DG00715 Lapatinib
    D08108 Lapatinib
    D04024 Lapatinib ditosylate
  DG02968 Fedratinib
    D10630 Fedratinib
    D11296 Fedratinib hydrochloride
  DG01366 Momelotinib
    D10315 Momelotinib
    D10358 Momelotinib dihydrochloride
    D10889 Momelotinib hydrochloride hydrate
  D11977 Fruquintinib
  DG03113 Vorasidenib
    D11834 Vorasidenib
    D11835 Vorasidenib citrate
  D11954 Belzutifan
  DG03016 Nirogacestat
    D10960 Nirogacestat
    D11453 Nirogacestat hydrobromide
  DG02444 Etrasimod
    D10930 Etrasimod
    D10931 Etrasimod arginine
  DG00742 Tofacitinib
    D09970 Tofacitinib
    D09783 Tofacitinib citrate
  D01583 Pirfenidone
  D11576 Naproxen and esomeprazole magnesium
  D00768 Carisoprodol
  D09365 Palovarotene
  DG01829 Esketamine
    D07283 Esketamine
    D10627 Esketamine hydrochloride
  D00700 Mephobarbital
  DG00846 Phenytoin
    D00512 Phenytoin
    D02103 Phenytoin sodium
  D00375 Mephenytoin
  DG00847 Fosphenytoin
    D07993 Fosphenytoin
    D02096 Fosphenytoin sodium
    D07595 Fosphenytoin sodium hydrate
  D03844 Phenytoin, phenobarbital and caffeine and sodium benzoate
  D07583 Phenytoin and phenobarbital
  D05928 Stiripentol
  D07299 Lacosamide
  D08879 Brivaracetam
  D10915 Cannabidiol
  D11150 Cenobamate
  D04300 Ganaxolone
  D00293 Diazepam
  D01253 Clobazam
  D08283 Nordazepam
  D10082 Suvorexant
  DG00926 Dexmedetomidine
    D00514 Dexmedetomidine
    D01205 Dexmedetomidine hydrochloride
  DG00928 Imipramine
    D08070 Imipramine
    D00815 Imipramine hydrochloride
    D08071 Imipramine pamoate
  DG00929 Clomipramine
    D07727 Clomipramine
    D00811 Clomipramine hydrochloride
  DG00934 Amitriptyline
    D07448 Amitriptyline
    D00809 Amitriptyline hydrochloride
  DG00945 Sertraline
    D02360 Sertraline
    D00825 Sertraline hydrochloride
  DG00947 Escitalopram
    D07913 Escitalopram
    D02567 Escitalopram oxalate
  D02561 Moclobemide
  DG00964 Vilazodone
    D09698 Vilazodone
    D09699 Vilazodone hydrochloride
  DG00965 Vortioxetine
    D10184 Vortioxetine
    D10185 Vortioxetine hydrobromide
    D12544 Vortioxetine hemihydrobromide
  DG00999 Methadone
    D08195 Methadone
    D02102 Methadone hydrochloride
  DG01018 Proguanil
    D08428 Proguanil
    D02487 Proguanil hydrochloride
  D02472 Atovaquone and proguanil hydrochloride
  DG01075 Hydrocodone
    D08045 Hydrocodone
    D03725 Hydrocodone bitartrate
    D04461 Hydrocodone polistirex
    D08046 Hydrocodone hydrochloride
  DG01135 Dorzolamide
    D07871 Dorzolamide
    D00653 Dorzolamide hydrochloride
  D08493 Dorzolamide hydrochloride and timolol maleate
  DG01333 Sarpogrelate
    D08508 Sarpogrelate
    D01624 Sarpogrelate hydrochloride
  D10525 Valsartan and cilnidipine
  D11706 Omeprazole and sodium bicarbonate
  D12756 Vonoprazan and amoxicillin
  D11616 Aspirin and omeprazole
  D11587 Carisoprodol, aspirin and codeine phosphate
  D11586 Carisoprodol and aspirin
  D12253 Aficamten
DG01644 CYP2D6 substrate
  D01131 Lafutidine
  DG03104 Vonoprazan
    D11784 Vonoprazan
    D10466 Vonoprazan fumarate
  D10775 Vonoprazan, amoxicillin and clarithromycin
  D10774 Vonoprazan, amoxicillin and metronidazole
  DG00055 Metoclopramide
    D00726 Metoclopramide
    D02213 Metoclopramide hydrochloride
    D05008 Metoclopramide hydrochloride
  DG00060 Ondansetron
    D00456 Ondansetron
    D00678 Ondansetron hydrochloride hydrate
  DG00063 Dolasetron
    D07867 Dolasetron
    D00725 Dolasetron mesylate
  DG00064 Palonosetron
    D07175 Palonosetron
    D05343 Palonosetron hydrochloride
  D10572 Fosnetupitant and palonosetron hydrochloride
  DG00103 Fenfluramine
    D07945 Fenfluramine
    D04148 Fenfluramine hydrochloride
  DG00105 Dexfenfluramine
    D07805 Dexfenfluramine
    D03713 Dexfenfluramine hydrochloride
  DG00112 Phenformin
    D08351 Phenformin
    D08352 Phenformin hydrochloride
  DG00148 Eliglustat
    D09893 Eliglustat
    D09894 Eliglustat tartrate
  D01896 Cilostazol
  DG00195 Sparteine
    D01041 Sparteine
    D02239 Sparteine sulfate
  D00199 Ajmaline
  DG00197 Mexiletine
    D08215 Mexiletine
    D00639 Mexiletine hydrochloride
  DG00199 Aprindine
    D02969 Aprindine
    D01326 Aprindine hydrochloride
  DG00200 Propafenone
    D08435 Propafenone
    D00640 Propafenone hydrochloride
  DG00201 Flecainide
    D07962 Flecainide
    D00638 Flecainide acetate
  DG00203 Encainide
    D07894 Encainide
    D03991 Encainide hydrochloride
  DG00209 Cibenzoline
    D03492 Cifenline
    D01455 Cifenline succinate
  DG00257 Urapidil
    D01333 Urapidil
    D08662 Urapidil hydrochloride
  D03664 Debrisoquin sulfate
  DG00303 Alprenolol
    D07156 Alprenolol
    D01182 Alprenolol hydrochloride
  D00513 Pindolol
  DG00305 Propranolol
    D08443 Propranolol
    D00483 Propranolol hydrochloride
  DG00306 Timolol
    D08600 Timolol
    D00378 Timolol
    D00603 Timolol maleate
  DG00308 Carteolol
    D07624 Carteolol
    D00599 Carteolol hydrochloride
  DG00310 Bopindolol
    D07537 Bopindolol
    D01794 Bopindolol malonate
  DG00313 Metoprolol
    D02358 Metoprolol
    D00601 Metoprolol tartrate
    D00635 Metoprolol succinate
    D05011 Metoprolol fumarate
  D00235 Atenolol
  DG00319 Nebivolol
    D05127 Nebivolol
    D06622 Nebivolol hydrochloride
  DG00321 Carvedilol
    D00255 Carvedilol
    D03415 Carvedilol phosphate
  D10273 Metoprolol and hydrochlorothiazide
  DG00333 Bepridil
    D07520 Bepridil
    D00631 Bepridil hydrochloride
  DG00334 Perhexiline
    D08340 Perhexiline
    D05442 Perhexiline maleate
  DG00385 Promethazine
    D00494 Promethazine
    D00480 Promethazine hydrochloride
    D01242 Promethazine teoclate
    D03290 Promethazine methylenedisalicylate
    D08432 Promethazine maleate
    D08768 Promethazine hibenzate
  D10989 Sofpironium bromide
  DG00937 Doxepin
    D07875 Doxepin
    D00814 Doxepin hydrochloride
  DG00480 Tolterodine
    D00646 Tolterodine
    D01148 Tolterodine tartrate
  DG00482 Darifenacin
    D03654 Darifenacin
    D01699 Darifenacin hydrobromide
  DG00483 Fesoterodine
    D07226 Fesoterodine
    D08923 Fesoterodine fumarate
  D11389 Dutasteride and tamsulosin
  D12137 Elagolix, estradiol and norethisterone
  DG02839 Osilodrostat
    D11061 Osilodrostat
    D11062 Osilodrostat phosphate
  D01078 Telithromycin
  D09785 Delamanid
  D00427 Ritonavir
  D00435 Nevirapine
  D10756 Elvitegravir, cobicistat, emtricitabine and tenofovir disoproxil
  D10832 Darunavir and cobicistat
  D10755 Elvitegravir, cobicistat, emtricitabine and tenofovir alafenamide
  D11382 Darunavir, cobicistat, emtricitabine and tenofovir alafenamide
  DG03113 Vorasidenib
    D11834 Vorasidenib
    D11835 Vorasidenib citrate
  DG03016 Nirogacestat
    D10960 Nirogacestat
    D11453 Nirogacestat hydrobromide
  DG00734 Tamoxifen
    D08559 Tamoxifen
    D00966 Tamoxifen citrate
  D11510 Mavorixafor
  DG02829 Upadacitinib
    D10994 Upadacitinib
    D10995 Upadacitinib tartrate
    D11048 Upadacitinib hydrate
  D11817 Deucravacitinib
  D01583 Pirfenidone
  DG00813 Oxycodone
    D05312 Oxycodone
    D00847 Oxycodone hydrochloride
    D02175 Compound oxycodone
    D03783 Oxycodone terephthalate
    D05462 Oxycodone hydrochloride hydrate
  DG00814 Dihydrocodeine
    D07831 Dihydrocodeine
    D01481 Dihydrocodeine phosphate
    D03825 Dihydrocodeine bitartrate
    D07832 Dihydrocodeine thiocyanate
  D08695 dl-Methylephedrine hydrochloride, dihydrocodeine phosphate, diprophylline, diphenhydramine salicylate, acetaminophen and bromovalerylurea
  D09999 Tramadol hydrochloride and acetaminophen
  DG00824 Tramadol
    D08623 Tramadol
    D01355 Tramadol hydrochloride
  DG00837 Naratriptan
    D08255 Naratriptan
    D00674 Naratriptan hydrochloride
  DG00839 Almotriptan
    D02824 Almotriptan
    D02825 Almotriptan malate
  D04300 Ganaxolone
  DG00864 Selegiline
    D03731 Selegiline
    D00785 Selegiline hydrochloride
  DG00867 Chlorpromazine
    D00270 Chlorpromazine
    D00789 Chlorpromazine hydrochloride
    D03274 Chlorpromazine hibenzate
    D04034 Chlorpromazine phenolphthalinate
    D09819 Chlorpromazine tannate
  DG00874 Fluphenazine
    D07977 Fluphenazine
    D00791 Fluphenazine hydrochloride
    D00792 Fluphenazine enanthate
    D00793 Fluphenazine decanoate
    D02163 Fluphenazine maleate
  DG00875 Perphenazine
    D00503 Perphenazine
    D02037 Perphenazine maleate
    D04038 Perphenazine fendizoate
    D04965 Perphenazine hydrochloride
    D08341 Perphenazine decanoate
    D08342 Perphenazine enantate
  DG00885 Haloperidol
    D00136 Haloperidol
    D01898 Haloperidol decanoate
    D08035 Haloperidol lactate
  DG00896 Zuclopenthixol
    D03556 Zuclopenthixol
    D08691 Zuclopenthixol acetate
    D08692 Zuclopenthixol decanoate
    D08693 Zuclopenthixol dihydrochloride
  D00560 Pimozide
  DG00897 Loxapine
    D02340 Loxapine
    D00794 Loxapine succinate
    D08148 Loxapine hydrochloride
  DG00898 Olanzapine
    D00454 Olanzapine
    D06623 Olanzapine pamoate
  D00426 Risperidone
  DG00906 Aripiprazole
    D01164 Aripiprazole
    D10355 Aripiprazole cavoxil
    D10364 Aripiprazole lauroxil
    D10516 Aripiprazole hydrate
  D02666 Iloperidone
  DG01305 Cariprazine
    D09997 Cariprazine
    D09876 Cariprazine hydrochloride
  DG03365 Brexpiprazole
    D10309 Brexpiprazole
    D13183 Brexpiprazole fumarate hydrate
  D08969 Pimavanserin tartrate
  D12968 Xanomeline and trospium chloride
  D02615 Chlorpromazine hydrochloride, promethazine hydrochloride and phenobarbital
  DG00926 Dexmedetomidine
    D00514 Dexmedetomidine
    D01205 Dexmedetomidine hydrochloride
  DG00928 Imipramine
    D08070 Imipramine
    D00815 Imipramine hydrochloride
    D08071 Imipramine pamoate
  DG00929 Clomipramine
    D07727 Clomipramine
    D00811 Clomipramine hydrochloride
  DG00934 Amitriptyline
    D07448 Amitriptyline
    D00809 Amitriptyline hydrochloride
  DG00935 Nortriptyline
    D08288 Nortriptyline
    D00816 Nortriptyline hydrochloride
  DG00940 Dosulepin
    D07872 Dosulepin
    D01546 Dothiepin hydrochloride
  D00228 Amoxapine
  DG00941 Maprotiline
    D02566 Maprotiline
    D00818 Maprotiline hydrochloride
  DG00942 Fluoxetine
    D00326 Fluoxetine
    D00823 Fluoxetine hydrochloride
  DG00943 Citalopram
    D07704 Citalopram
    D00822 Citalopram hydrobromide
    D07705 Citalopram hydrochloride
  DG00944 Paroxetine
    D02362 Paroxetine
    D02260 Paroxetine hydrochloride hemihydrate
    D05374 Paroxetine hydrochloride
    D05375 Paroxetine mesylate
  DG00946 Fluvoxamine
    D07984 Fluvoxamine
    D00824 Fluvoxamine maleate
  DG00947 Escitalopram
    D07913 Escitalopram
    D02567 Escitalopram oxalate
  DG00951 Mianserin
    D08216 Mianserin
    D01358 Mianserin hydrochloride
  DG00952 Trazodone
    D08626 Trazodone
    D00820 Trazodone hydrochloride
  DG00954 Minaprine
    D05039 Minaprine
    D05040 Minaprine hydrochloride
  DG00956 Viloxazine
    D08673 Viloxazine
    D02572 Viloxazine hydrochloride
  DG02838 Mirtazapine
    D00563 Mirtazapine
    D11056 Mirtazapine hydrate
  DG00959 Venlafaxine
    D08670 Venlafaxine
    D00821 Venlafaxine hydrochloride
    D12403 Venlafaxine besylate monohydrate
  DG00962 Duloxetine
    D07880 Duloxetine
    D01179 Duloxetine hydrochloride
  DG00964 Vilazodone
    D09698 Vilazodone
    D09699 Vilazodone hydrochloride
  DG00965 Vortioxetine
    D10184 Vortioxetine
    D10185 Vortioxetine hydrobromide
    D12544 Vortioxetine hemihydrobromide
  D12493 Dextromethorphan hydrobromide and bupropion hydrochloride
  DG00967 Dexamfetamine
    D03740 Dextroamphetamine
    D02078 Dextroamphetamine sulfate
  DG00968 Methamphetamine
    D08187 Metamfetamine
    D02242 Methamphetamine hydrochloride
  DG00970 Atomoxetine
    D07473 Atomoxetine
    D02574 Atomoxetine hydrochloride
  DG00983 Donepezil
    D07869 Donepezil
    D00670 Donepezil hydrochloride
  DG00985 Galantamine
    D04292 Galantamine
    D02173 Galantamine hydrobromide
  DG00993 Cevimeline
    D07667 Cevimeline
    D00661 Cevimeline hydrochloride
  DG00999 Methadone
    D08195 Methadone
    D02102 Methadone hydrochloride
  DG01005 Cinnarizine
    D01295 Cinnarizine
    D07734 Cinnarizine dihydrochloride
  DG01006 Flunarizine
    D07971 Flunarizine
    D01303 Flunarizine hydrochloride
  D08575 Tetrabenazine
  DG03021 Pitolisant
    D10749 Pitolisant
    D11490 Pitolisant hydrochloride
  DG02115 Valbenazine
    D10675 Valbenazine
    D10999 Valbenazine tosylate
  D10533 Umeclidinium bromide and vilanterol
  DG01075 Hydrocodone
    D08045 Hydrocodone
    D03725 Hydrocodone bitartrate
    D04461 Hydrocodone polistirex
    D08046 Hydrocodone hydrochloride
  DG01076 Codeine
    C06174 Codeine
    D00195 Codeine
    D02101 Codeine phosphate
    D03579 Codeine polistirex
    D03580 Codeine sulfate
    D07740 Codeine hydrochloride
  DG01078 Dextromethorphan
    D03742 Dextromethorphan
    D00848 Dextromethorphan hydrobromide
    D03744 Dextromethorphan polistirex
  D12312 Codeine phosphate and chlorpheniramine maleate
  D04340 Dextromethorphan hydrobromide and potassium cresolsulfonate
  DG01098 Dexchlorpheniramine
    D07803 Dexchlorpheniramine
    D00668 Dexchlorpheniramine maleate
  D04313 Dihydrocodeine phosphate, dl-methylephedrine hydrochloride and Chlorpheniramine maleate
  D12313 Chlorpheniramine polistirex and codeine polistirex
  D01324 Mequitazine
  D00364 Loratadine
  D10512 Brinzolamide and timolol maleate
  D08493 Dorzolamide hydrochloride and timolol maleate
  D09881 Cobicistat
  DG01239 Ramosetron
    D08466 Ramosetron
    D02016 Ramosetron hydrochloride
  DG01253 Umeclidinium
    D10180 Umeclidinium
    D10181 Umeclidinium bromide
  DG01284 Trelagliptin
    D10178 Trelagliptin
    D10179 Trelagliptin succinate
  DG01333 Sarpogrelate
    D08508 Sarpogrelate
    D01624 Sarpogrelate hydrochloride
  DG03280 Dordaviprone
    D12733 Dordaviprone
    D12734 Dordaviprone hydrochloride
  DG03287 Brensocatib
    D12120 Brensocatib
    D12746 Brensocatib hydrate
  D11628 Benzhydrocodone and acetaminophen
  D11851 Butalbital, acetaminophen, caffeine and codeine phosphate
  D11860 Butalbital, aspirin, caffeine and codeine
  D12756 Vonoprazan and amoxicillin
  D13099 Milsaperidone
  DG01850 Benzhydrocodone
    D10612 Benzhydrocodone
    D10692 Benzhydrocodone hydrochloride
  D01444 Bunitrolol hydrochloride
  D04338 Dihydrocodeine phosphate, ephedrine hydrochloride and ammmonium chloride
  D08697 Platycodon fluidextract, glycyrrhiza extract, plantago herb extract, peony root extract and dihydrocodeine phosphate
  D12253 Aficamten
DG02855 CYP2E1 substrate
  DG00321 Carvedilol
    D00255 Carvedilol
    D03415 Carvedilol phosphate
  D00592 Dapsone
  DG00974 Caffeine
    D00528 Caffeine
    D01453 Caffeine hydrate
    D07603 Caffeine citrate
  D09785 Delamanid
  DG01414 Selumetinib
    D09666 Selumetinib
    D10024 Selumetinib sulfate
  D01583 Pirfenidone
  D00542 Halothane
  D00543 Enflurane
  D00544 Methoxyflurane
  DG00837 Naratriptan
    D08255 Naratriptan
    D00674 Naratriptan hydrochloride
  D11150 Cenobamate
  D02624 Eszopiclone
  DG00926 Dexmedetomidine
    D00514 Dexmedetomidine
    D01205 Dexmedetomidine hydrochloride
  D02311 Acetone
DG02954 CYP2J2 substrate
  DG01349 Vorapaxar
    D09765 Vorapaxar
    D09766 Vorapaxar sulfate
  D07086 Rivaroxaban
  D09572 Riociguat
  DG02444 Etrasimod
    D10930 Etrasimod
    D10931 Etrasimod arginine
  D11406 Risdiplam
  D08969 Pimavanserin tartrate
  D10964 Omaveloxolone
  D01478 Ebastine
DG01633 CYP3A/CYP3A4 substrate
  DG02913 CYP3A4 substrate
    DG00011 Dexamethasone
      D00292 Dexamethasone
      D00975 Dexamethasone sodium phosphate
      D01510 Dexamethasone metasulfobenzoate sodium
      D01615 Dexamethasone palmitate
      D01632 Dexamethasone dipropionate
      D01948 Dexamethasone valerate
      D02174 Dexamethasone acetate
      D02591 Dexamethasone acefurate
      D02592 Dexamethasone beloxil
      D07073 Dexamethasone cipecilate
      D07796 Dexamethasone 21-acetate
      D07797 Dexamethasone isonicotinate
      D07798 Dexamethasone sodium hemisulfate
      D07799 Dexamethasone 21-tebutate
      D07800 Dexamethasone 21-valerate
      D07801 Dexamethasone phenylpropionate
      D07802 Dexamethasone phosphate
    D01131 Lafutidine
    DG00020 Omeprazole
      D00455 Omeprazole
      D01207 Omeprazole sodium
      D05261 Omeprazole sodium injection
      D05259 Omeprazole magnesium
    DG00021 Pantoprazole
      D05353 Pantoprazole
      D02593 Pantoprazole sodium
    D00355 Lansoprazole
    DG00022 Rabeprazole
      D08463 Rabeprazole
      D00724 Rabeprazole sodium
    DG00023 Esomeprazole
      D07917 Esomeprazole
      D01984 Esomeprazole magnesium
      D04056 Esomeprazole sodium
      D09339 Esomeprazole potassium
      D10120 Esomeprazole strontium
      D11114 Esomeprazole magnesium dihydrate
    DG03298 Dexlansoprazole
      D08903 Dexlansoprazole
      D12816 Dexlansoprazole sesquihydrate
    DG03104 Vonoprazan
      D11784 Vonoprazan
      D10466 Vonoprazan fumarate
    D09742 Lansoprazole, amoxicillin hydrate and metronidazole
    D10246 Omeprazole, clarithromycin and amoxicillin
    D08774 Amoxicillin hydrate, clarithromycin and lansoprazole
    D10519 Rabeprazole, amoxicillin and clarithromycin
    D10520 Rabeprazole, amoxicillin and metronidazole
    D10775 Vonoprazan, amoxicillin and clarithromycin
    D10774 Vonoprazan, amoxicillin and metronidazole
    D01121 Rebamipide
    DG00046 Alosetron
      D07129 Alosetron
      D02829 Alosetron hydrochloride
    DG00057 Domperidone
      D01745 Domperidone
      D07868 Domperidone maleate
    DG01285 Mosapride
      D01994 Mosapride citrate hydrate
      D08236 Mosapride
    DG00060 Ondansetron
      D00456 Ondansetron
      D00678 Ondansetron hydrochloride hydrate
    DG00061 Granisetron
      D04370 Granisetron
      D00677 Granisetron hydrochloride
    DG00064 Palonosetron
      D07175 Palonosetron
      D05343 Palonosetron hydrochloride
    D10572 Fosnetupitant and palonosetron hydrochloride
    DG00066 Aprepitant
      D02968 Aprepitant
      D10895 Fosaprepitant
      D06597 Fosaprepitant dimeglumine
    DG01868 Rolapitant
      D10742 Rolapitant
      D08988 Rolapitant hydrochloride
    DG01342 Naldemedine
      D10188 Naldemedine
      D10478 Naldemedine tosylate
    DG03072 Tenapanor
      D11652 Tenapanor
      D11653 Tenapanor hydrochloride
    D02554 Rifaximin
    DG00092 Loperamide
      D08144 Loperamide
      D00729 Loperamide hydrochloride
      D07113 Loperamide oxide
    D00246 Budesonide
    D00689 Beclomethasone dipropionate
    D11572 Beclomethasone dipropionate monohydrate
    DG00103 Fenfluramine
      D07945 Fenfluramine
      D04148 Fenfluramine hydrochloride
    D11710 Phentermine and topiramate
    D00336 Glyburide
    D10263 Metformin hydrochloride and saxagliptin hydrochloride
    DG00119 Saxagliptin
      D08996 Saxagliptin
      D09753 Saxagliptin hydrate
      D10262 Saxagliptin hydrochloride
    DG01283 Teneligliptin
      D08616 Teneligliptin
      D09756 Teneligliptin hydrobromide hydrate
      D11968 Teneligliptin hydrobromide
    D10669 Sotagliflozin
    D00594 Repaglinide
    DG00148 Eliglustat
      D09893 Eliglustat
      D09894 Eliglustat tartrate
    DG00155 Clopidogrel
      D07729 Clopidogrel
      D00769 Clopidogrel bisulfate
      D10823 Clopidogrel hydrochloride
      D10824 Clopidogrel besilate
    D01896 Cilostazol
    DG01349 Vorapaxar
      D09765 Vorapaxar
      D09766 Vorapaxar sulfate
    D09994 Selexipag
    D10513 Clopidogrel sulfate and aspirin
    D10527 Acetylsalicylic acid and lansoprazole
    DG00163 Argatroban
      C04931 Argatroban
      D00181 Argatroban
    D07086 Rivaroxaban
    D03213 Apixaban
    DG01976 Avatrombopag
      D10306 Avatrombopag
      D10307 Avatrombopag maleate
    DG01419 Fostamatinib
      D09347 Fostamatinib
      D09348 Fostamatinib disodium
    D12396 Sebetralstat
    D11330 Voxelotor
    DG00192 Quinidine
      D08458 Quinidine
      D00642 Quinidine gluconate
      D00643 Quinidine polygalacturonate
      D02272 Quinidine sulfate
      D08459 Quinidine phenylethylbarbiturate
    DG00194 Disopyramide
      D00303 Disopyramide
      D00637 Disopyramide phosphate
    DG00196 Lidocaine
      D00358 Lidocaine
      D02086 Lidocaine hydrochloride
      D08127 Lidocaine hydrochloride monohydrate
    DG00200 Propafenone
      D08435 Propafenone
      D00640 Propafenone hydrochloride
    DG00204 Amiodarone
      D02910 Amiodarone
      D00636 Amiodarone hydrochloride
    DG00209 Cibenzoline
      D03492 Cifenline
      D01455 Cifenline succinate
    DG00246 Ivabradine
      D07165 Ivabradine
      D08095 Ivabradine hydrochloride
    D12265 Mavacamten
    DG00250 Guanfacine
      D08031 Guanfacine
      D00606 Guanfacine hydrochloride
    D12789 Baxdrostat
    DG00266 Bosentan
      D07538 Bosentan
      D01227 Bosentan
    D10135 Macitentan
    D01115 Eplerenone
    D10633 Finerenone
    D01213 Tolvaptan
    DG00331 Diltiazem
      D07845 Diltiazem
      D00616 Diltiazem hydrochloride
      D03830 Diltiazem malate
    DG00321 Carvedilol
      D00255 Carvedilol
      D03415 Carvedilol phosphate
    DG00322 Amlodipine
      D07450 Amlodipine
      D00615 Amlodipine besylate
      D02914 Amlodipine maleate
      D11881 Amlodipine benzoate
    D00319 Felodipine
    DG00323 Nicardipine
      D08270 Nicardipine
      D00617 Nicardipine hydrochloride
    D00437 Nifedipine
    D00438 Nimodipine
    D00618 Nisoldipine
    D00629 Nitrendipine
    D01908 Nilvadipine
    DG00324 Manidipine
      D08155 Manidipine
      D01553 Manidipine hydrochloride
    DG00325 Barnidipine
      D07494 Barnidipine
      D01104 Barnidipine hydrochloride
    D01173 Cilnidipine
    DG00327 Benidipine
      D07509 Benidipine
      D02045 Benidipine hydrochloride
    DG00329 Verapamil
      D02356 Verapamil
      D00619 Verapamil hydrochloride
    D10932 Etripamil
    DG00333 Bepridil
      D07520 Bepridil
      D00631 Bepridil hydrochloride
    D09745 Valsartan and amlodipine besilate
    D09743 Telmisartan and amlodipine besilate
    D10243 Irbesartan and amlodipine besilate
    D07569 Candesartan cilexetil and anmlodipine besylate
    D10805 Telmisartan, amlodipine and hydrochlorothiazide
    DG00352 Aliskiren
      D03208 Aliskiren
      D06412 Aliskiren fumarate
    D00434 Simvastatin
    D00359 Lovastatin
    DG00354 Fluvastatin
      D07983 Fluvastatin
      D00892 Fluvastatin sodium
    DG00355 Atorvastatin
      D07474 Atorvastatin
      D00887 Atorvastatin calcium anhydorous
      D02258 Atorvastatin calcium
      D11095 Atorvastatin calcium propylene glycol solvate
    DG00356 Cerivastatin
      D07661 Cerivastatin
      D00889 Cerivastatin sodium
    DG00362 Lomitapide
      D09637 Lomitapide
      D09638 Lomitapide mesylate
    D10385 Ezetimibe and atorvastatin
    D08488 Amlodipine besilate and atorvastatin calcium
    D00351 Ketoconazole
    DG00375 Terbinafine
      D02375 Terbinafine
      D02219 Terbinafine hydrochloride
    D05744 Roflumilast
    D09544 Ozenoxacin
    DG00410 Methylprednisolone
      D00407 Methylprednisolone
      D00751 Methylprednisolone sodium succinate
      D00979 Methylprednisolone acetate
      D05000 Methylprednisolone hemisuccinate
      D05001 Methylprednisolone sodium phosphate
      D05002 Methylprednisolone suleptanate
      D07203 Methylprednisolone aceponate
    DG00419 Mometasone
      D08227 Mometasone
      D00690 Mometasone furoate
      D03325 Mometasone furoate hydrate
    DG00420 Fluticasone
      D07981 Fluticasone
      D01708 Fluticasone propionate
      D06315 Fluticasone furoate
    D00592 Dapsone
    D10989 Sofpironium bromide
    DG00439 Tacrolimus
      D08556 Tacrolimus
      D00107 Tacrolimus
    DG00719 Ruxolitinib
      D09959 Ruxolitinib
      D09960 Ruxolitinib phosphate
    D11046 Delgocitinib
    D00321 Finasteride
    D00804 Ivermectin
    DG00974 Caffeine
      D00528 Caffeine
      D01453 Caffeine hydrate
      D07603 Caffeine citrate
    DG00445 Methylergometrine
      D08207 Methylergometrine
      D00680 Methylergonovine maleate
    DG00446 Ergometrine
      D07905 Ergometrine
      D01163 Ergonovine maleate
    DG00452 Bromocriptine
      D03165 Bromocriptine
      D00780 Bromocriptine mesylate
    D00987 Cabergoline
    D02577 Flibanserin
    D12123 Elinzanetant
    D04483 Ethinylestradiol and norethisterone
    D04463 Norgestrel and ethinylestradiol tablets
    D04482 Ethinylestradiol and levonorgestrel
    D04484 Desogestrel and ethinylestradiol
    D09741 Drospirenone and ethinylestradiol
    D03917 Drospirenone
    DG00461 Ethinylestradiol
      D00554 Ethinyl estradiol
      D07928 Ethinylestradiol propanesulfonate
    DG00462 Estradiol
      D00105 Estradiol
      D01413 Estradiol valerate
      D01617 Estradiol dipropionate
      D01953 Estradiol benzoate
      D04061 Estradiol acetate
      D04063 Estradiol cypionate
      D04064 Estradiol enanthate
      D04065 Estradiol undecylate
      D07918 Estradiol hemihydrate
      D07919 Estradiol 17 beta-hemisuccinate
    DG00464 Estrone
      D00067 Estrone
      D00312 Estrone sodium sulfate
      D00948 Estropipate
    DG00465 Conjugated estrogen
      D04070 Estrogens, conjugated
      D05987 Synthetic conjugated estrogens, B
    D00066 Progesterone
    D01217 Dydrogesterone
    D03799 Dienogest
    D09188 Estradiol and norethindrone
    D09187 Estradiol and levonorgestrel
    D00585 Mifepristone
    DG00478 Oxybutynin
      D00465 Oxybutynin
      D00722 Oxybutynin chloride
    DG00479 Propiverine
      D08441 Propiverine
      D01007 Propiverine hydrochloride
    DG00480 Tolterodine
      D00646 Tolterodine
      D01148 Tolterodine tartrate
    DG00481 Solifenacin
      D08522 Solifenacin
      D01269 Solifenacin succinate
    DG00482 Darifenacin
      D03654 Darifenacin
      D01699 Darifenacin hydrobromide
    DG00483 Fesoterodine
      D07226 Fesoterodine
      D08923 Fesoterodine fumarate
    D09535 Mirabegron
    D06273 Imidafenacin
    D10433 Vibegron
    DG00484 Sildenafil
      D08514 Sildenafil
      D02229 Sildenafil citrate
    D02008 Tadalafil
    DG00487 Vardenafil
      D08668 Vardenafil
      D02731 Vardenafil dihydrochoride
      D03260 Vardenafil hydrochloride hydrate
      D09989 Vardenafil hydrochloride
    D03217 Avanafil
    DG00489 Alfuzosin
      D07124 Alfuzosin
      D01692 Alfuzosin hydrochloride
    D01965 Silodosin
    D11389 Dutasteride and tamsulosin
    D03820 Dutasteride
    D12486 Finasteride and tadalafil
    D03671 Deflazacort
    D11000 Vamorolone
    DG02839 Osilodrostat
      D11061 Osilodrostat
      D11062 Osilodrostat phosphate
    DG00513 Cinacalcet
      D03504 Cinacalcet
      D03505 Cinacalcet hydrochloride
    D01322 Troleandomycin
    DG00605 Clarithromycin
      D00276 Clarithromycin
      D07710 Clarithromycin lactobionate
    DG00616 Ofloxacin
      D00453 Ofloxacin
      D08291 Ofloxacin hydrochloride
    DG03066 Lefamulin
      D11631 Lefamulin
      D11632 Lefamulin acetate
    DG01998 Gepotidacin
      D10878 Gepotidacin
      D10879 Gepotidacin mesylate
    D00350 Itraconazole
    D00424 Rifabutin
    DG00644 Bedaquiline
      D09872 Bedaquiline
      D09873 Bedaquiline fumarate
    D09785 Delamanid
    DG00653 Saquinavir
      D00429 Saquinavir
      D01160 Saquinavir mesylate
    DG00654 Indinavir
      C07051 Indinavir
      D03833 Indinavir
      D00897 Indinavir sulfate
      D02861 Indinavir sulfate ethanolate
    DG00655 Nelfinavir
      D08259 Nelfinavir
      D00899 Nelfinavir mesylate
    D00894 Amprenavir
    DG00656 Fosamprenavir
      D02497 Fosamprenavir
      D02867 Fosamprenavir calcium hydrate
      D03835 Fosamprenavir calcium
      D03837 Fosamprenavir sodium
    DG00659 Darunavir
      D03656 Darunavir
      D06478 Darunavir ethanolate
      D12637 Darunavir hydrate
      D12752 Darunavir propylene glycolate
    D12269 Nirmatrelvir and ritonavir
    D00435 Nevirapine
    D00896 Efavirenz
    D04112 Etravirine
    DG00667 Dolutegravir
      D10066 Dolutegravir
      D10113 Dolutegravir sodium
    D09012 Telaprevir
    DG01669 Daclatasvir
      D10065 Daclatasvir
      D10105 Daclatasvir dihydrochloride
    D10745 Ombitasvir, paritaprevir and ritonavir
